# (Gal)2 (GlcNAc)4 (Man)3 (Neu5Ac)1 (Asn)1
KEGG glycan G11952

## Properties
  Mass: 1914.7 (Asn)
  Composition: (Gal)2 (GlcNAc)4 (Man)3 (Neu5Ac)1 (Asn)1

## Cross-references
  CCSD
  GlyTouCan: G91365ZQ
  JCGGDB: JCGG-STR011326
